# RSPRY1
Organism: Homo sapiens
Identifier: Q96DX4
Protein name: RING finger and SPRY domain-containing protein 1

Regulation collected from pathway and interaction resources:
BIRC6+RPS27A complex activates RSPRY1 [SIGNOR; PMID 34199813]
BIRC6+UBA52 complex activates RSPRY1 [SIGNOR; PMID 34199813]
BIRC6+UBB complex activates RSPRY1 [SIGNOR; PMID 34199813]
BIRC6+UBC complex activates RSPRY1 [SIGNOR; PMID 34199813]
RPS27A+UBE2A complex activates RSPRY1 [SIGNOR; PMID 34199813]
RPS27A+UBE2B complex activates RSPRY1 [SIGNOR; PMID 34199813]
RPS27A+UBE2C complex activates RSPRY1 [SIGNOR; PMID 34199813]
RPS27A+UBE2D1 complex activates RSPRY1 [SIGNOR; PMID 34199813]
RPS27A+UBE2D2 complex activates RSPRY1 [SIGNOR; PMID 34199813]
RPS27A+UBE2D3 complex activates RSPRY1 [SIGNOR; PMID 34199813]
RPS27A+UBE2D4 complex activates RSPRY1 [SIGNOR; PMID 34199813]
RPS27A+UBE2E1 complex activates RSPRY1 [SIGNOR; PMID 34199813]
RPS27A+UBE2E2 complex activates RSPRY1 [SIGNOR; PMID 34199813]
RPS27A+UBE2E3 complex activates RSPRY1 [SIGNOR; PMID 34199813]
RPS27A+UBE2G1 complex activates RSPRY1 [SIGNOR; PMID 34199813]
RPS27A+UBE2G2 complex activates RSPRY1 [SIGNOR; PMID 34199813]
RPS27A+UBE2H complex activates RSPRY1 [SIGNOR; PMID 34199813]
RPS27A+UBE2I complex activates RSPRY1 [SIGNOR; PMID 34199813]
RPS27A+UBE2J1 complex activates RSPRY1 [SIGNOR; PMID 34199813]
RPS27A+UBE2J2 complex activates RSPRY1 [SIGNOR; PMID 34199813]
RPS27A+UBE2K complex activates RSPRY1 [SIGNOR; PMID 34199813]
RPS27A+UBE2L3 complex activates RSPRY1 [SIGNOR; PMID 34199813]
RPS27A+UBE2L5 complex activates RSPRY1 [SIGNOR; PMID 34199813]
RPS27A+UBE2L6 complex activates RSPRY1 [SIGNOR; PMID 34199813]
RPS27A+UBE2M complex activates RSPRY1 [SIGNOR; PMID 34199813]
RPS27A+UBE2N complex activates RSPRY1 [SIGNOR; PMID 34199813]
RPS27A+UBE2NL complex activates RSPRY1 [SIGNOR; PMID 34199813]
RPS27A+UBE2Q1 complex activates RSPRY1 [SIGNOR; PMID 34199813]
RPS27A+UBE2Q2 complex activates RSPRY1 [SIGNOR; PMID 34199813]
RPS27A+UBE2R2 complex activates RSPRY1 [SIGNOR; PMID 34199813]
RPS27A+UBE2S complex activates RSPRY1 [SIGNOR; PMID 34199813]
RPS27A+UBE2T complex activates RSPRY1 [SIGNOR; PMID 34199813]
RPS27A+UBE2U complex activates RSPRY1 [SIGNOR; PMID 34199813]
RPS27A+UBE2V1 complex activates RSPRY1 [SIGNOR; PMID 34199813]
RPS27A+UBE2V2 complex activates RSPRY1 [SIGNOR; PMID 34199813]
RPS27A+UBE2W complex activates RSPRY1 [SIGNOR; PMID 34199813]
RPS27A+UBE2Z complex activates RSPRY1 [SIGNOR; PMID 34199813]
UBA52+UBE2A complex activates RSPRY1 [SIGNOR; PMID 34199813]
UBA52+UBE2B complex activates RSPRY1 [SIGNOR; PMID 34199813]
UBA52+UBE2C complex activates RSPRY1 [SIGNOR; PMID 34199813]
UBA52+UBE2D1 complex activates RSPRY1 [SIGNOR; PMID 34199813]
UBA52+UBE2D2 complex activates RSPRY1 [SIGNOR; PMID 34199813]
UBA52+UBE2D3 complex activates RSPRY1 [SIGNOR; PMID 34199813]
UBA52+UBE2D4 complex activates RSPRY1 [SIGNOR; PMID 34199813]
UBA52+UBE2E1 complex activates RSPRY1 [SIGNOR; PMID 34199813]
UBA52+UBE2E2 complex activates RSPRY1 [SIGNOR; PMID 34199813]
UBA52+UBE2E3 complex activates RSPRY1 [SIGNOR; PMID 34199813]
UBA52+UBE2G1 complex activates RSPRY1 [SIGNOR; PMID 34199813]
UBA52+UBE2G2 complex activates RSPRY1 [SIGNOR; PMID 34199813]
UBA52+UBE2H complex activates RSPRY1 [SIGNOR; PMID 34199813]
UBA52+UBE2I complex activates RSPRY1 [SIGNOR; PMID 34199813]
UBA52+UBE2J1 complex activates RSPRY1 [SIGNOR; PMID 34199813]
UBA52+UBE2J2 complex activates RSPRY1 [SIGNOR; PMID 34199813]
UBA52+UBE2K complex activates RSPRY1 [SIGNOR; PMID 34199813]
UBA52+UBE2L3 complex activates RSPRY1 [SIGNOR; PMID 34199813]
UBA52+UBE2L5 complex activates RSPRY1 [SIGNOR; PMID 34199813]
UBA52+UBE2L6 complex activates RSPRY1 [SIGNOR; PMID 34199813]
UBA52+UBE2M complex activates RSPRY1 [SIGNOR; PMID 34199813]
UBA52+UBE2N complex activates RSPRY1 [SIGNOR; PMID 34199813]
UBA52+UBE2NL complex activates RSPRY1 [SIGNOR; PMID 34199813]
UBA52+UBE2Q1 complex activates RSPRY1 [SIGNOR; PMID 34199813]
UBA52+UBE2Q2 complex activates RSPRY1 [SIGNOR; PMID 34199813]
UBA52+UBE2R2 complex activates RSPRY1 [SIGNOR; PMID 34199813]
UBA52+UBE2S complex activates RSPRY1 [SIGNOR; PMID 34199813]
UBA52+UBE2T complex activates RSPRY1 [SIGNOR; PMID 34199813]
UBA52+UBE2U complex activates RSPRY1 [SIGNOR; PMID 34199813]
UBA52+UBE2V1 complex activates RSPRY1 [SIGNOR; PMID 34199813]
UBA52+UBE2V2 complex activates RSPRY1 [SIGNOR; PMID 34199813]
UBA52+UBE2W complex activates RSPRY1 [SIGNOR; PMID 34199813]
UBA52+UBE2Z complex activates RSPRY1 [SIGNOR; PMID 34199813]
UBB+UBE2A complex activates RSPRY1 [SIGNOR; PMID 34199813]
UBB+UBE2B complex activates RSPRY1 [SIGNOR; PMID 34199813]
UBB+UBE2C complex activates RSPRY1 [SIGNOR; PMID 34199813]
UBB+UBE2D1 complex activates RSPRY1 [SIGNOR; PMID 34199813]
UBB+UBE2D2 complex activates RSPRY1 [SIGNOR; PMID 34199813]
UBB+UBE2D3 complex activates RSPRY1 [SIGNOR; PMID 34199813]
UBB+UBE2D4 complex activates RSPRY1 [SIGNOR; PMID 34199813]
UBB+UBE2E1 complex activates RSPRY1 [SIGNOR; PMID 34199813]
UBB+UBE2E2 complex activates RSPRY1 [SIGNOR; PMID 34199813]
UBB+UBE2E3 complex activates RSPRY1 [SIGNOR; PMID 34199813]
UBB+UBE2G1 complex activates RSPRY1 [SIGNOR; PMID 34199813]
UBB+UBE2G2 complex activates RSPRY1 [SIGNOR; PMID 34199813]
UBB+UBE2H complex activates RSPRY1 [SIGNOR; PMID 34199813]
UBB+UBE2I complex activates RSPRY1 [SIGNOR; PMID 34199813]
UBB+UBE2J1 complex activates RSPRY1 [SIGNOR; PMID 34199813]
UBB+UBE2J2 complex activates RSPRY1 [SIGNOR; PMID 34199813]
UBB+UBE2K complex activates RSPRY1 [SIGNOR; PMID 34199813]
UBB+UBE2L3 complex activates RSPRY1 [SIGNOR; PMID 34199813]
UBB+UBE2L5 complex activates RSPRY1 [SIGNOR; PMID 34199813]
UBB+UBE2L6 complex activates RSPRY1 [SIGNOR; PMID 34199813]
UBB+UBE2M complex activates RSPRY1 [SIGNOR; PMID 34199813]
UBB+UBE2N complex activates RSPRY1 [SIGNOR; PMID 34199813]
UBB+UBE2NL complex activates RSPRY1 [SIGNOR; PMID 34199813]
UBB+UBE2Q1 complex activates RSPRY1 [SIGNOR; PMID 34199813]
UBB+UBE2Q2 complex activates RSPRY1 [SIGNOR; PMID 34199813]
UBB+UBE2R2 complex activates RSPRY1 [SIGNOR; PMID 34199813]
UBB+UBE2S complex activates RSPRY1 [SIGNOR; PMID 34199813]
UBB+UBE2T complex activates RSPRY1 [SIGNOR; PMID 34199813]
UBB+UBE2U complex activates RSPRY1 [SIGNOR; PMID 34199813]
UBB+UBE2V1 complex activates RSPRY1 [SIGNOR; PMID 34199813]
UBB+UBE2V2 complex activates RSPRY1 [SIGNOR; PMID 34199813]
UBB+UBE2W complex activates RSPRY1 [SIGNOR; PMID 34199813]
UBB+UBE2Z complex activates RSPRY1 [SIGNOR; PMID 34199813]
UBC+UBE2A complex activates RSPRY1 [SIGNOR; PMID 34199813]
UBC+UBE2B complex activates RSPRY1 [SIGNOR; PMID 34199813]
UBC+UBE2C complex activates RSPRY1 [SIGNOR; PMID 34199813]
UBC+UBE2D1 complex activates RSPRY1 [SIGNOR; PMID 34199813]
UBC+UBE2D2 complex activates RSPRY1 [SIGNOR; PMID 34199813]
UBC+UBE2D3 complex activates RSPRY1 [SIGNOR; PMID 34199813]
UBC+UBE2D4 complex activates RSPRY1 [SIGNOR; PMID 34199813]
UBC+UBE2E1 complex activates RSPRY1 [SIGNOR; PMID 34199813]
UBC+UBE2E2 complex activates RSPRY1 [SIGNOR; PMID 34199813]
UBC+UBE2E3 complex activates RSPRY1 [SIGNOR; PMID 34199813]
UBC+UBE2G1 complex activates RSPRY1 [SIGNOR; PMID 34199813]
UBC+UBE2G2 complex activates RSPRY1 [SIGNOR; PMID 34199813]
UBC+UBE2H complex activates RSPRY1 [SIGNOR; PMID 34199813]
UBC+UBE2I complex activates RSPRY1 [SIGNOR; PMID 34199813]
UBC+UBE2J1 complex activates RSPRY1 [SIGNOR; PMID 34199813]
UBC+UBE2J2 complex activates RSPRY1 [SIGNOR; PMID 34199813]
UBC+UBE2K complex activates RSPRY1 [SIGNOR; PMID 34199813]
UBC+UBE2L3 complex activates RSPRY1 [SIGNOR; PMID 34199813]
UBC+UBE2L5 complex activates RSPRY1 [SIGNOR; PMID 34199813]
UBC+UBE2L6 complex activates RSPRY1 [SIGNOR; PMID 34199813]
UBC+UBE2M complex activates RSPRY1 [SIGNOR; PMID 34199813]
UBC+UBE2N complex activates RSPRY1 [SIGNOR; PMID 34199813]
UBC+UBE2NL complex activates RSPRY1 [SIGNOR; PMID 34199813]
UBC+UBE2Q1 complex activates RSPRY1 [SIGNOR; PMID 34199813]
UBC+UBE2Q2 complex activates RSPRY1 [SIGNOR; PMID 34199813]
UBC+UBE2R2 complex activates RSPRY1 [SIGNOR; PMID 34199813]
UBC+UBE2S complex activates RSPRY1 [SIGNOR; PMID 34199813]
UBC+UBE2T complex activates RSPRY1 [SIGNOR; PMID 34199813]
UBC+UBE2U complex activates RSPRY1 [SIGNOR; PMID 34199813]
UBC+UBE2V1 complex activates RSPRY1 [SIGNOR; PMID 34199813]
UBC+UBE2V2 complex activates RSPRY1 [SIGNOR; PMID 34199813]
UBC+UBE2W complex activates RSPRY1 [SIGNOR; PMID 34199813]
UBC+UBE2Z complex activates RSPRY1 [SIGNOR; PMID 34199813]
AR (Androgen receptor) regulates transcription of RSPRY1 [HTRIdb; PMID 20610535]
Binding partners, no direction known: UBE2D2 [HINT, SPIKE; PMID 29643511, 19549727]

Intercellular roles and location: ecm, extracellular, intracellular, secreted